SEED subsystem: Streptococcal Hyaluronic Acid Capsule

This subsystems describes the locus encoding the genes involved in the biosynthesis of the group A streptococcal hyaluronic acid capsule.

Literature:
Isolation of a Streptococcus pyogenes gene locus that directs hyaluronan biosynthesis in acapsular mutants and in heterologous bacteria. DeAngelis PL The Journal of biological chemistry 1993 Jul 15, PMID 8325836